C1b-C2a:C5a-*:C1c-C2b; C1c-C2b:O1a-*:C1b+C2b-C2a+C2b
KEGG reaction class RC03437 (atom-type changes at the reaction centre, the different atoms and the matched atoms)

Substrate-product pairs:
3-Hydroxyhexadeca-4,6,8,10,12,14-hexaenoyl-[acp] / 1,3,5,7,9,11,13-Pentadecaheptaene

Reactions:
3-Hydroxyhexadeca-4,6,8,10,12,14-hexaenoyl-[acp] <=> 1,3,5,7,9,11,13-Pentadecaheptaene + CO2 + Acyl-carrier protein (R11436)

Pathways:
Biosynthesis of enediyne antibiotics (rn01059)
Biosynthesis of secondary metabolites (rn01110)

Orthologs:
enediyne core biosynthesis thioesterase (K15315)
